lycopene beta-cyclase
Rhea reaction RHEA:32219

Enzyme classification: EC 5.5.1.19, lycopene beta-cyclase
Equation: all-trans-lycopene = gamma-carotene
Participants:
- all-trans-lycopene [lycopene]: CHEBI:15948; formula C40H56, charge 0; SMILES CC(C)=CCC/C(C)=C/C=C/C(C)=C/C=C/C(C)=C/C=C/C=C(C)/C=C/C=C(C)/C=C/C=C(\C)CCC=C(C)C
- gamma-carotene [γ-carotene]: CHEBI:27740; formula C40H56, charge 0; SMILES CC(C)=CCC/C(C)=C/C=C/C(C)=C/C=C/C(C)=C/C=C/C=C(C)/C=C/C=C(C)/C=C/C1=C(C)CCCC1(C)C
Reaction SMILES (left to right): CC(C)=CCC/C(C)=C/C=C/C(C)=C/C=C/C(C)=C/C=C/C=C(C)/C=C/C=C(C)/C=C/C=C(\C)CCC=C(C)C>>CC(C)=CCC/C(C)=C/C=C/C(C)=C/C=C/C(C)=C/C=C/C=C(C)/C=C/C=C(C)/C=C/C1=C(C)CCCC1(C)C
Status: approved, chemically balanced.
Gene Ontology function: GO:0045436 lycopene beta cyclase activity
Cross-references: MetaCyc RXN1F-150; KEGG R05341
Specific form of: a carotenoid psi-end derivative = a carotenoid beta-end derivative (RHEA:55620)

Enzymes curated in Swiss-Prot (26 proteins, 26 organisms):
- Blakeslea trispora (Choanephora trispora): carRA, Bifunctional lycopene cyclase/phytoene synthase (Q67GH9; experimental; PMID:15345447)
- Capsicum annuum (Capsicum pepper): LCY1, Lycopene beta cyclase, chloroplastic/chromoplastic (Q43415; physiological direction left-to-right; experimental; PMID:20460582)
- Fusarium fujikuroi (Bakanae and foot rot disease fungus) (Gibberella fujikuroi): carRA, Bifunctional lycopene cyclase/phytoene synthase (Q8X0Z1; experimental; PMID:12172798)
- Gibberella fujikuroi (strain CBS 195.34 / IMI 58289 / NRRL A-6831) (Bakanae and foot rot disease fungus) (Fusarium fujikuroi): carRA, Bifunctional lycopene cyclase/phytoene synthase (S0EQ07; experimental; PMID:12172798)
- Halobacterium salinarum (strain ATCC 29341 / DSM 671 / R1): crtY, Lycopene beta-cyclase (B0R753; physiological direction left-to-right; experimental; PMID:12003928)
- Mucor circinelloides f. lusitanicus (Mucor racemosus var. lusitanicus): CARRP, Bifunctional lycopene cyclase/phytoene synthase (Q9UUQ6; experimental; PMID:10951210)
- Neurospora crassa (strain ATCC 24698 / 74-OR23-1A / CBS 708.71 / DSM 1257 / FGSC 987): al-2, Bifunctional lycopene cyclase/phytoene synthase (P37295; experimental; PMID:11862485, PMID:16928467)
- Phaffia rhodozyma (Yeast) (Xanthophyllomyces dendrorhous): crtYB, Bifunctional lycopene cyclase/phytoene synthase (Q7Z859; experimental; PMID:10589832)
- Phycomyces blakesleeanus (strain ATCC 8743b / DSM 1359 / FGSC 10004 / NBRC 33097 / NRRL 1555): carRA, Bifunctional lycopene cyclase/phytoene synthase (Q9P854; experimental; PMID:11172012)
- Synechococcus elongatus (strain ATCC 33912 / PCC 7942 / FACHB-805) (Anacystis nidulans R2): crtL, Lycopene beta cyclase (Q55276; physiological direction left-to-right; experimental; PMID:7919981, PMID:8344419)
- Aspergillus niger (strain ATCC MYA-4892 / CBS 513.88 / FGSC A1513): An07g00800, Bifunctional lycopene cyclase/phytoene synthase (A2QM49; by similarity)
- Aspergillus oryzae (strain ATCC 42149 / RIB 40) (Yellow koji mold): AO090020000159, Bifunctional lycopene cyclase/phytoene synthase (Q2U4X9; by similarity)
- Colletotrichum graminicola (strain M1.001 / M2 / FGSC 10212) (Maize anthracnose fungus) (Glomerella graminicola): GLRG_02475, Bifunctional lycopene cyclase/phytoene synthase (E3Q717; by similarity)
- Halobacterium salinarum (strain ATCC 700922 / JCM 11081 / NRC-1) (Halobacterium halobium): crtY, Lycopene beta-cyclase (Q9HNE5; physiological direction left-to-right; by similarity)
- Leptosphaeria maculans (strain JN3 / isolate v23.1.3 / race Av1-4-5-6-7-8) (Blackleg fungus) (Phoma lingam): Lema_P114090.1, Bifunctional lycopene cyclase/phytoene synthase (E4ZUB5; by similarity)
- Mycosarcoma maydis (Corn smut fungus) (Ustilago maydis): UMAG_06287, Bifunctional lycopene cyclase/phytoene synthase (Q4P0S6; by similarity)
- Nannizzia gypsea (strain ATCC MYA-4604 / CBS 118893) (Arthroderma gypseum): MGYG_02096, Bifunctional lycopene cyclase/phytoene synthase (E4UPP6; by similarity)
- Pantoea ananas (Erwinia uredovora): crtY, Lycopene beta-cyclase (P21687; physiological direction left-to-right; curator inference; PMID:20178989)
- Paracoccus sp. (strain N81106 / MBIC 01143) (Agrobacterium aurantiacum): crtY, Lycopene beta-cyclase (P54974; physiological direction left-to-right; by similarity)
- Parastagonospora nodorum (strain SN15 / ATCC MYA-4574 / FGSC 10173) (Glume blotch fungus) (Phaeosphaeria nodorum): SNOG_00339, Bifunctional lycopene cyclase/phytoene synthase (Q0V6M5; by similarity)
- Podospora anserina (strain S / ATCC MYA-4624 / DSM 980 / FGSC 10383) (Pleurage anserina): Pa_1_15240, Bifunctional lycopene cyclase/phytoene synthase (B2ATB0; by similarity)
- Pseudescherichia vulneris (Escherichia vulneris): crtY, Lycopene beta-cyclase (Q01331; physiological direction left-to-right; by similarity)
- Pyrenophora tritici-repentis (strain Pt-1C-BFP) (Wheat tan spot fungus) (Drechslera tritici-repentis): PTRG_07366, Bifunctional lycopene cyclase/phytoene synthase (B2WAQ3; by similarity)
- Sordaria macrospora (strain ATCC MYA-333 / DSM 997 / K(L3346) / K-hell): SMAC_01277, Bifunctional lycopene cyclase/phytoene synthase (D1Z4K7; by similarity)
- Sporisorium reilianum (strain SRZ2) (Maize head smut fungus): sr13176, Bifunctional lycopene cyclase/phytoene synthase (E6ZZ11; by similarity)
- Trichophyton verrucosum (strain HKI 0517): TRV_03236, Bifunctional lycopene cyclase/phytoene synthase (D4D802; by similarity)

Literature: PMID:8344419, PMID:12003928, PMID:9328284, PMID:20460582
